Mir448 (MGI:MGI:3619406)
GO-CAM causal activity model. Organism: Mus musculus.

Annotated activities:
- Mir448 acts causally upstream of or within negative regulation of translation [PMID 20719859]
- Mir448 acts causally upstream of or within negative regulation of fat cell differentiation [PMID 20719859]
- Mir448 acts causally upstream of or within negative regulation of cell differentiation [PMID 20719859]